Relations of Homo sapiens MRC2 in Comparative Toxicogenomics Database, through Pathway Commons
Pathway Commons computed the links between genes from records about chemicals. Many just mean that two genes share a chemical or a treatment in the cited papers.

MRC2 has its expression controlled by NOG [PMID 27188386]; TGFB1 [PMID 30165855].
MRC2 is affected by 17beta-estradiol [PMID 30165855]; 2,3,7,8-tetrachlorodibenzodioxine [PMID 22574217]; Arsenic Trioxide [PMID 21461292]; Bisphenol B [PMID 34186270]; N(alpha)-methyl-L-tryptophan [PMID 31054353]; N-methyl-4-phenylpyridinium [PMID 24810058]; acrolein [PMID 32699268, 32845096]; acrylamide [PMID 32763439]; all-trans-retinoic acid [PMID 15894607, 33167477]; alpha-pinene [PMID 32699268]; aristolochic acid A [PMID 33212167]; benzo[a]pyrene [PMID 27901495]; benzo[e]pyrene [PMID 30157460]; bisphenol A [PMID 31601247, 34186270]; bisphenol F [PMID 34186270]; butanal [PMID 26079696]; cadmium atom [PMID 29741670]; cisplatin [PMID 27392435]; coumarin [PMID 35688186]; crocidolite asbestos [PMID 29523930]; cyclosporin A [PMID 27989131]; dexamethasone [PMID 25047013]; dioxygen [PMID 35179300]; dorsomorphin [PMID 27188386]; ivermectin [PMID 32959892].
MRC2 is affected by leflunomide [PMID 28988120]; methapyrilene [PMID 30157460]; methylarsonous acid [PMID 23487506]; methylmercury chloride [PMID 28001369]; nickel atom [PMID 24768652, 25583101]; niclosamide [PMID 36318118]; ochratoxin A [PMID 29098329]; ozone [PMID 32699268, 32845096]; paracetamol [PMID 29067470]; phenylmercury acetate [PMID 26272509, 27188386]; potassium chromate [PMID 22714537]; silver molecular entity [PMID 29703973]; sunitinib [PMID 31533062]; triclosan [PMID 30510588]; valproic acid [PMID 19101580, 29154799]; volatile organic compound [PMID 32699268].